Organism: Lawsonia intracellularis (strain PHE/MN1-00)

Member: Formate--tetrahydrofolate ligase, gene fhs (LI0874), UniProt Q1MPZ9, EC 6.3.4.3
  (6S)-5,6,7,8-tetrahydrofolate + formate + ATP = (6R)-10-formyltetrahydrofolate + ADP + phosphate [RHEA:20221]
  Evidence for the pathway: by sequence model
Member: Bifunctional protein FolD, gene folD (LI0875), UniProt Q1MPZ8, EC 1.5.1.5, 3.5.4.9
  (6R)-5,10-methylene-5,6,7,8-tetrahydrofolate + NADP(+) = (6R)-5,10-methenyltetrahydrofolate + NADPH [RHEA:22812]
  (6R)-5,10-methenyltetrahydrofolate + H2O = (6R)-10-formyltetrahydrofolate + H(+) [RHEA:23700]
  Evidence for the pathway: by sequence model
Member: Serine hydroxymethyltransferase, gene glyA (LI0159), UniProt Q1MS11, EC 2.1.2.1
  (6R)-5,10-methylene-5,6,7,8-tetrahydrofolate + glycine + H2O = (6S)-5,6,7,8-tetrahydrofolate + L-serine [RHEA:15481]
  Cofactors: pyridoxal 5'-phosphate
  Location: Cytoplasm
  Function: Catalyzes the reversible interconversion of serine and glycine with tetrahydrofolate (THF) serving as the one-carbon carrier. This reaction serves as the major source of one-carbon groups required for the biosynthesis of purines, thymidylate, methionine, and other important biomolecules. Also exhibits THF-independent aldolase activity toward beta-hydroxyamino acids, producing glycine and aldehydes, via a retro-aldol mechanism.
  Evidence for the pathway: by sequence model

Pathway: tetrahydrofolate interconversion (one-carbon metabolism) in Lawsonia intracellularis (strain PHE/MN1-00).
